Organism: Dictyostelium discoideum (Social amoeba)

Sub-pathway: CDP-diacylglycerol from sn-glycerol 3-phosphate
Step 3 of 3: Phosphatidate cytidylyltransferase, mitochondrial, gene DDB_G0277049, UniProt Q550P4, EC 2.7.7.41
  a 1,2-diacyl-sn-glycero-3-phosphate + CTP + H(+) => a CDP-1,2-diacyl-sn-glycerol + diphosphate [RHEA:16229]
  Cofactors: Mg(2+)
  Location: Mitochondrion inner membrane; Peripheral membrane protein; Matrix side
  Function: Catalyzes the formation of CDP-diacylglycerol (CDP-DAG) from phosphatidic acid (PA) in the mitochondrial inner membrane. Required for the biosynthesis of the dimeric phospholipid cardiolipin, which stabilizes supercomplexes of the mitochondrial respiratory chain in the mitochondrial inner membrane.
  Evidence for the pathway: by similarity
Step 3 of 3: Probable phosphatidate cytidylyltransferase, gene cdsA, UniProt Q55D90, EC 2.7.7.41
  a 1,2-diacyl-sn-glycero-3-phosphate + CTP + H(+) = a CDP-1,2-diacyl-sn-glycerol + diphosphate [RHEA:16229]
  Location: Membrane; Multi-pass membrane protein

Pathway: CDP-diacylglycerol biosynthesis (phospholipid metabolism) in Dictyostelium discoideum (Social amoeba).
